Pathway figure: CAMP-signaling cancers: Clinically-divergent disorders with a common central pathway
Paper: The cAMP-signaling cancers: Clinically-divergent disorders with a common central pathway. Graeme B. Bolger. Front Endocrinol (Lausanne). 2022;13:1024423. PMC9612118, F1

Caption: The cAMP-signaling pathway. G-protein-coupled receptors (GPCRs) are a large family of 7-helix transmembrane proteins that are the physiological receptors for circulating hormones (e.g., TSH, ACTH, FSH, and LH, among many others) and neurotransmitters that bind to their extracellular regions (the plasma membrane is indicated by the pair of curved lines). Orphan GPCRs (e.g., that encoded by GPR101), encode GPCRs for which the physiologic ligand has yet to be determined. GPCRs interact with trimeric G-proteins by recruiting them to specific regions on their intracellular loops. G-proteins have three subunits (α, β, or γ) and the members of the α family can be divided into stimulatory (Gαs) or inhibitory (Gαi) isoforms (e.g., GNAS is one of several genes encoding Gαs isoforms). Gα and/or Gβγ bind to, and regulate, one of several downstream effectors, including membrane-associated adenylyl cyclase, which catalyzes the synthesis of cAMP from ATP. cAMP is a soluble “second messenger” that can diffuse widely in cells. cAMP phosphodiesterases (PDEs) catalyze the hydrolysis (breakdown) of cAMP and thereby play a central in regulating cAMP signaling in cells. cAMP can activate several targets, including the cAMP-dependent protein kinase (protein kinase A, PKA), EPAC, Popeye proteins and ion channels. The PKA holoenzyme is a tetramer of 2 catalytic subunits (C-subunits, Cα or Cβ), and 2 regulatory subunits (R-subunits, RIα, RIβ RIIα or RIIβ). The subcellular localization of PKA is determined by its binding to A-kinase anchoring proteins (AKAPs). In the inactive PKA holoenzyme, the R-subunits bind tightly to the C-subunits and inhibit their activity. cAMP activates PKA by binding to the R-domains, producing a conformational change that activates the C-domains. PKA is a serine-threonine protein kinase that can phosphorylate numerous substrates, depending on the specific cell type and subcellular location. The cAMP-responsive element binding protein (CREB) is an important substrate and downstream target of PKA; it regulates the transcription of numerous genes. The oncoprotein BRAF is regulated in part by PKA, as well as other signaling proteins, such as RAS proteins and tyrosine-protein kinases.
